EC 2.7.1.105: 6-phosphofructo-2-kinase (BRENDA) (part 8 of 11)
Reaction: ATP + beta-D-fructose 6-phosphate = ADP + beta-D-fructose 2,6-bisphosphate

Source tissue (continued):
- midgut (gland); Faxonius limosus [Chesney 1999]
- muscle; Columba sp. [Van Schaftingen 1986]
- muscle (isozyme variant M-PFK2); Homo sapiens [Ros 2013]
- mycelium; Aspergillus niger [Harmsen 1992]
- N-43/5 cell; Mus musculus [Li 2013]
- NCI-H460 cell (PFKFB4 is overexpressed in human cancers); Homo sapiens [Chesney 2014]
- NCI-H522 cell; Homo sapiens [Lypova 2019]
- neuron (expressed at high abundance in both hypothalami and clonal hypothalamic neurons); Mus musculus [Li 2012]
- neuron (isozyme iPFK2); Mus musculus [Li 2013]
- non-small cell lung cancer cell; Homo sapiens [Lypova 2019]
- OC-316 cell; Homo sapiens [Yang 2019]
- ovary; Homo sapiens [Chesney 2014]
- ovary cancer cell; Homo sapiens [Yang 2019]
- OVCA-8 cell; Homo sapiens [Yang 2019]
- PANC-1 cell; Homo sapiens [Yalcin 2017]
- PANC-1 cell (PFKFB3 is overexpressed in human cancers); Homo sapiens [Yalcin 2014]
- pancreas; Homo sapiens [Chesney 2014]
- pancreatic cancer cell; Homo sapiens [Ros 2013, Clem 2013, Yi 2019]
- pancreatic islet; Rattus norvegicus [Sakurai 1996, Langer 2010]
- PC-3 cell (PFKFB4 is overexpressed in human cancers); Homo sapiens [Chesney 2014]
- PC-3 cell (increased expression of PFKFB4 in multiple solid tumor types including breast, colon, and prostate); Homo sapiens [Strohecker 2015]
- PC-9 cell; Homo sapiens [Lypova 2019]
- pilocytic astrocytoma cell (expression analysis in); Homo sapiens [Kessler 2008]
- placenta; Homo sapiens [Sakakibara 1997a, Sakakibara 1997b, Sakakibara 1999, Chesney 2014, Yi 2019]
- placenta (isozyme U-PFK2); Homo sapiens [Ros 2013]
- prostate; Homo sapiens [Chesney 2014]
- prostate cancer cell; Homo sapiens [Ros 2013]
- prostate gland cancer cell; Homo sapiens [Yi 2019]
- root (low expression); Oryza sativa [Park 2007]
- RT-4 cell; Homo sapiens [Lea 2016]
- seed (low expression in); Oryza sativa [Park 2007]
- Sertoli cell (uPFK-2); Rattus norvegicus [Gomez 2009]
- skeletal muscle; Rattus norvegicus, Columba sp., Homo sapiens [El-Maghrabi 1986, Sakurai 1996, Kitamura 1989, Rider 1987a, Rider 1987b, Kurland 2000, Chesney 2014]
- SKOV3IP cell; Homo sapiens [Yang 2019]
- small cell neuroendocrine carcinoma cell; Homo sapiens [Yi 2019]
- sperm flagellum; Rattus norvegicus [Gomez 2009]
- spermatocyte (uPFK-2, tPFK-2); Rattus norvegicus [Gomez 2009]
- spleen; Homo sapiens [Chesney 2014]
- SW-780 cell; Homo sapiens [Lea 2016]
- T-24 cell; Homo sapiens [Lea 2016]
- TCC-SUP cell; Homo sapiens [Lea 2016]
- testis; Rattus norvegicus, Homo sapiens [El-Maghrabi 1986, Sakurai 1996, Hasemann 1996, Watanabe 1996, Mizuguchi 1997, Tominaga 1997, Yuen 1999, Harada 1997, Kim 2007, Gomez 2009, Chesney 2014, Yi 2019]
- testis (isozyme variant T-PFK2); Homo sapiens [Ros 2013]
- testis (under hypoxia, expression analysis of alternative splice variants in); Mus musculus [Mykhalchenko 2008]
- tuber; Helianthus tuberosus [Larondelle 1986]
- U-87 cell; Homo sapiens [Clem 2013, Minchenko 2013]
- U2-OS cell; Homo sapiens [Du 2015]
- UM-UC-3 cell; Homo sapiens [Lea 2016]
- urinary bladder cancer cell; Homo sapiens [Yi 2019]
- ZR-75-1 cell; Homo sapiens [Yang 2019]

Post-translational modification:
- phosphoprotein; Bos taurus, Pelophylax lessonae, Saccharomyces cerevisiae, Spinacia oleracea, Sparus aurata, Homo sapiens [Sakurai 1996, Pyko 1993, Laloux 1985, García de Frutos 1994, Larondelle 1986, Mouton 2007, Lypova 2019]
- phosphoprotein (MW 58000 enzyme form); Bos taurus [Kitamura 1988]
- phosphoprotein (Ser-32 is the phophorylation site); Rattus norvegicus [Mukhtar 2008]
- phosphoprotein (at acid pH-values); Mytilus galloprovincialis [Vásquez-Illanes 1991]
- phosphoprotein (brain enzyme is phosphorylated, but not activated); Bos taurus [Ventura 1992]
- phosphoprotein (forskolin induces a 40% increase in phosphorylation at residue Ser32. The enzyme dimer favors binding of monomers in the same Ser32 phosphorylation state in living cells. Phosphorylation at Ser32 may tighten the liver enzyme dimer complex); Rattus norvegicus [Langer 2012]
- phosphoprotein (in response to glucagon, cyclic AMP-dependent protein kinase phosphorylates Ser32 in the liver isoform variant of PFKFB1, leading to inactivation of its PFK-2 activity while activating its FBPase-2 function. Two serine residues, Ser466 and Ser483, within the C-terminal regulatory domain of PFKFB2 can be phosphorylated by protein kinase B (Akt/PKB) in response to insulin); Homo sapiens [Ros 2013]
- phosphoprotein (kinetic of phosphorylation by cAMP-dependent protein kinase); Rattus norvegicus [Goldstein 2002]
- phosphoprotein (loss of phosphorylation-dependent reduction of enzyme by deletion of the N-terminal residues of enzyme, The deletion of 7 N-terminal amino acids causes a 75% decrease in activity); Rattus norvegicus [Kurland 2000]
- phosphoprotein (phophorylation by cAMP-dependent protein kinase causes activation); Saccharomyces cerevisiae, Bos taurus, Homo sapiens, Rattus norvegicus, Mytilus galloprovincialis [Francois 1988, Sakata 1991, Sakakibara 1997b, Van Schaftingen 1981a, Sakata 1990, Rider 1992, Kitamura 1988, Vásquez-Illanes 1991, Aragón 1987]
- phosphoprotein (phosphorylation at lower pH-values); Rattus norvegicus [Laloux 1985]
- phosphoprotein (phosphorylation at pH 6.6, not at pH 8); Rattus norvegicus [Van Schaftingen 1981b]
- phosphoprotein (phosphorylation by cAMP-dependent protein kinase causes 35% inactivation of isozyme L of adipose tissue, not isozyme M); Rattus norvegicus [Bruni 1999]
- phosphoprotein (phosphorylation by cAMP-dependent protein kinase causes 80% decrease in activity of the liver cells but not of hepatoma cells); Rattus norvegicus [Loiseau 1987]
- phosphoprotein (phosphorylation by cAMP-dependent protein kinase causes inactivation); Escherichia coli [Kurland 2000]
- phosphoprotein (phosphorylation by cAMP-dependent protein kinase causes inactivation of liver enzyme); Rattus norvegicus, Bos taurus, Gallus gallus, Columba sp. [Loiseau 1987, El-Maghrabi 1986, Van Schaftingen 1986, El-Maghrabi 1982, Sakakibara 1984, Laloux 1985, Martín-Sanz 1992, Van Schaftingen 1981b, Kitamura 1989, Rider 1985, Rider 1987a, Rider 1987b, Zhu 2001]
- phosphoprotein (phosphorylation by cAMP-dependent protein kinase causes inactivation of liver enzyme, not of heart and skeletal muscle enzyme); Rattus norvegicus [Rider 1987b]
- phosphoprotein (phosphorylation by cAMP-dependent protein kinase causes inactivation of liver enzyme, not of kidney, testis and heart enzyme); Rattus norvegicus [El-Maghrabi 1986]
- phosphoprotein (phosphorylation by cAMP-dependent protein kinase causes inactivation of liver enzyme, not skeletal muscle enzyme); Sparus aurata [Garcia de Frutos 1995]
- phosphoprotein (phosphorylation by cAMP-dependent protein kinase of liver enzyme, not of skeletal muscle enzyme, since the phosphorylation site target Ser-32 of the liver isozyme is replaced by Ala in the muscle isozyme); Rattus norvegicus [Kitamura 1989]
- phosphoprotein (phosphorylation by cAMP-dependent protein kinase, but no inhibition); Ricinus communis, Aspergillus niger [Larondelle 1986, Harmsen 1992]
- phosphoprotein (phosphorylation by protein kinase C causes activation); Bos taurus, Homo sapiens [Sakata 1991, Sakakibara 1997b, Sakata 1990, Kitamura 1988]
- phosphoprotein (phosphorylation of PFK2/FBPase2 on Ser32 by protein kinase A); Rattus norvegicus [Cullen 2014]
- phosphoprotein (phosphorylation of Ser461 by AMPK and Thr463 and Ser467 by CDK6 activates 6-phosphofructo-2-kinase activity and promotes glycolysis); Homo sapiens [Yi 2019]
- phosphoprotein (phosphorylation of foetal liver enzyme by protein kinase C, but no effect on adult liver cells); Rattus norvegicus [Martín-Sanz 1992]
- phosphoprotein (phosphorylation site); Bos taurus [Sakata 1990, Rider 1992, Kitamura 1988]
- phosphoprotein (phosphorylation site: Ser-32); Rattus norvegicus, Homo sapiens [Lively 1988, Kurland 2000, Lee 2003]
- phosphoprotein (rat liver enzyme is inhibited by phosphorylation by cAMP-dependent protein kinase but not rat kidney, testis and skeletal muscle enzyme and bovine and rat heart enzyme); Rattus norvegicus, Bos taurus [Rider 1987a]
- phosphoprotein (rat liver enzyme is inhibited by phosphorylation by cAMP-dependent protein kinase, but not rat skeletal muscle, bovine and rat heart enzyme); Rattus norvegicus, Bos taurus [Rider 1985]
- phosphoprotein (recombinant His-tagged HBP2, and nontagged wild-type and mutant S460D HBP1 are phosphorylated by several protein kinases, i.e. protein kinases A, B, and C, and by AMP activated kinase, HBP1 mutants are phosphorylated by protein kinase C, overview); Homo sapiens [Manes 2005]
- phosphoprotein (specific phosphorylation of heart 6-phosphofructo-2-kinase/fructose-2,6-biphosphatase isoenzyme PFKFB2 at Ser483. This activation is mediated by the phosphatidylinositol-4,5-bisphosphate 3-kinase and p38 signaling pathways. Amino acid-activated Akt phosphorylates PFKFB2 at Ser483. Akt inactivation blocks PFKFB2 phosphorylation and fructose 2,6-bisphosphate production); Homo sapiens, Rattus norvegicus [Novellasdemunt 2013]
- phosphoprotein (the islet enzyme lacks protein kinase A and C phosphorylation sites); Rattus norvegicus [Sakurai 1996]
- phosphoprotein (the native and the recombinant wild-type and mutant enzymes are phosphorylated after incubation with glucagon inactivating the enzyme); Rattus norvegicus [Payne 2005]
- side-chain modification (PCAF- and GCN5-mediated acetylation of Lys472/473 disrupts the NLS and sequesters PFKFB3 in the cytoplasm, facilitating its phosphorylation on Ser461 by AMPK. Polyubiquitination on Lys142 of PFKFB3 leads to proteasomal degradation of PFKFB3, shunting glucose metabolism from glycolysis to the PPP. Asymmetrical dimethylation on Arg131 and Arg134 stabilizes PFKFB3. Reduced methylation of PFKFB3 reroutes flux into the oxidative arm of PPP); Homo sapiens [Yi 2019]
- side-chain modification (specific modification by N-(1-pyrenyl)maleimide, the results demonstrate the presence of SH residue in the interface of enzyme subunits critical for interactions between them and that conformational changes occurring through dimers are essential for catalytic activity); Escherichia coli [Guixe 2000]

Variants:
- ATP binding and the effect of pH on the kinetics are characterized; Rattus norvegicus [Mizuguchi 1997]
- a series of C-terminal deletion mutants are generated: 15, 20, 25 and 30 amino acids, the deletion of the C-terminal 25 or 30 residues of enzyme increases Km of beta-D-fructose 6-phosphate by approximately 2fold. The mutations E446A, H444A, H444K, H444E, R445E, R445L prove the importance of His444 and Arg445.The C-terminal region I involves in the activation of enzyme by ATP.; Gallus gallus [Zhu 2001]
- construction of a chimeric mutant fusing the N-terminal portion of residues 1-444 of the human enzyme to the C-terminal part, residues 450-530, of the Bos taurus enzyme, i.e. HBPBHP, construction of a deletion mutant lacking the entire carboxyterminal region of residues 446-519; Homo sapiens [Manes 2005]
- effects of N- and C-terminal deletions of skeletal muscle and liver enzyme, e.g. ND4, ND7, ND12, ND23, CD30, comparison of the kinetic properties of deletion mutants; Rattus norvegicus [Kurland 2000]
- engineering of the LKVWT glucokinase-binding motif in the FBPase-2 domain of islet PFK-2/FBPase-2 to HKEWR leads to significantly lower interaction with glucokinase compared with wild-type at 25 mmol/liter glucose; Rattus norvegicus [Langer 2010]
- enzyme contains four tryptophan residues: Trp15, Trp64, Trp299 and Trp320, mutant enzymes contain either no Trp or a single Trp at each location, the other Trp residues having been converted to Phe, mutations do not cause large change in protein conformation and function, Trp299 and Trp320 in mutant enzymes quenched by iodide to a small extent can indicate an altered conformation, Trp64 is not accessible; Rattus norvegicus [Watanabe 1996]
- generation of a fluorescent PFK2/FBPase2-YC155 construct; Rattus norvegicus [Cullen 2014]
- knockdown of PFKFB4 in prostate cancer cells by specific shRNA targeting; Homo sapiens [Strohecker 2015]
- mutant enzyme, in which the four tryptophan residues in the isoenzyme are mutated to phenylalanine, structure; Rattus norvegicus [Hasemann 1996]
- mutant enzymes of rat testis are constructed, in which its terminal peptides are replaced with those of the liver or the heart enzyme; Rattus norvegicus, Bos taurus [Tominaga 1997]
- siRNA silencing of endogenous PFKFB3 in HeLa cells by siRNA; Homo sapiens [Yalcin 2014]
- stable shRNA knockdown of PFKFB4, silencing by siRNA and genomic deletion of PFKFB4 decrease fructose 2,6-bisphosphate. PFKFB4 overexpression increases fructose 2,6-bisphosphate and selective PFKFB4 inhibition in vivo markedly reduces fructose 2,6-bisphosphate, glucose uptake, and ATP levels; Homo sapiens [Chesney 2014]
- the chicken enzyme in which the C-termini tail were replaced with that of rat enzyme is not activated by ATP; Gallus gallus [Zhu 2001]
- the deletion of N-terminal 318 amino acids abolishes the Michaelis-Menten kinetics of enzyme, Km of beta-D-fructose 6-phosphate is increased, whereas Km of ATP is not significantly altered. When the first 66 amino acids are deleted, the activity ration between 6-phosphofructo-2-kinase and beta-D-fructose 2,6-bisphosphatase is halved. The deletion of 125, 179, 249 and 318 amino acids results in progressive further decreases in the activity ratio and the activity ratio is reduced 4fold when N-terminus is deleted completely. The full-length enzyme is eluted as a tetramer, whereas the truncated enzymes are eluted as monomers; Arabidopsis thaliana [Villadsen 2001]
- A44G (the Km values for ATP and fructose-6-phosphate of the mutant enzyme are decreased by approximately 20fold compared to wilde-type values); Rattus norvegicus [Kim 2007]
- A44V (the Km values for ATP and fructose-6-phosphate of the mutant enzyme are decreased by 8fold and 20fold compared to wilde-type values); Rattus norvegicus [Kim 2007]
- C238A (site-directed mutagenesis, the mutation does not affect the kinetic parameters, allosteric inhibition, dimer stability, nor oligomeric structure of the enzyme); Escherichia coli [Caniuguir 2005]
- C238F (site-directed mutagenesis, the mutation does not affect the kinetic parameters, allosteric inhibition, dimer stability, nor oligomeric structure of the enzyme); Escherichia coli [Caniuguir 2005]
- C295A (site-directed mutagenesis, decreased kcat and increased Km for ATP and beta-D-fructose 6-phosphate compared to the wild-type enzyme); Escherichia coli [Caniuguir 2005]
- C295F (site-directed mutagenesis, decreased kcat and increased Km for ATP and beta-D-fructose 6-phosphate compared to the wild-type enzyme); Escherichia coli [Caniuguir 2005]
- E190Q (mutant presents a 50fold decrease in the kcat value and a 15fold increment in the apparent Km for MgATP2+. E190Q mutant presents alterations in the inhibition by MgATP2- and phosphate); Escherichia coli [Parducci 2006]
- H253A (site-directed mutagenesis, altered kinetics compared to wild-type enzyme, overview); Homo sapiens [Manes 2005]
- H253A/S460D (site-directed mutagenesis, altered kinetics compared to wild-type enzyme, overview); Homo sapiens [Manes 2005]
- H256A (crystal structure); Rattus norvegicus [Yuen 1999]
- K172A (increase in Km of beta-D-fructose 6-phosphate); Rattus norvegicus [Mizuguchi 1997]
- K172E (increase in Km of MgATP2-, increase in Km of beta-D-fructose 6-phosphate); Rattus norvegicus [Mizuguchi 1997]
- K172H (increase in Km of MgATP2-); Rattus norvegicus [Mizuguchi 1997]
- K172R (increase in Km of beta-D-fructose 6-phosphate); Rattus norvegicus [Mizuguchi 1997]
- K472/473A mutant fails to localize in nucleus, mainly localizes in cytoplasm. The mutant inhibits the autophagic process, stimulates lactate production, and decreases the activity of AMPK compared to the wild-type; Homo sapiens [Yan 2017]
- K472A/K473A (cytoplasmic mutant); Homo sapiens [Yalcin 2009]
- K51A (increase in Km of beta-D-fructose 6-phosphate); Rattus norvegicus [Mizuguchi 1997]
- K51H (increase in Km of MgATP2-, increase in Km of beta-D-fructose 6-phosphate); Rattus norvegicus [Mizuguchi 1997]
- L148N (inactive mutant enzyme); Rattus norvegicus [Kim 2007]
- L168A (inactive mutant enzyme); Rattus norvegicus [Kim 2007]
- L168R (mutant enzyme shows 0.2% of wild-type activity); Rattus norvegicus [Kim 2007]
- L307A (site-directed mutagenesis, C-terminal point mutant, further mutants analyzed that reveal successive deletions of up to 10 residues at the C-terminal end); Escherichia coli [Baez 2008]
- P2R (kinetic properties of human liver mutant and rat wild-type enzyme are very similar); Homo sapiens, Rattus norvegicus [Lange 1993]
- R136K (increase in Km of MgATP2-); Rattus norvegicus [Mizuguchi 1997]
- R136L (increase in Km of beta-D-fructose 6-phosphate); Rattus norvegicus [Mizuguchi 1997]
- R193H (increase in Km of MgATP2-, increase in Km of beta-D-fructose 6-phosphate); Rattus norvegicus [Mizuguchi 1997]
- R193L (increase in Km of beta-D-fructose 6-phosphate); Rattus norvegicus [Mizuguchi 1997]
- R279A (mutation eliminates both the binding of ATP to the bisphosphatase domain of the bifunctional enzyme and the activation of enzyme by ATP); Gallus gallus [Zhu 2001]
- R359A (mutation eliminates both the binding of ATP to the bisphosphatase domain of the bifunctional enzyme and the activation of enzyme by ATP); Gallus gallus [Zhu 2001]
- R75A/R76A (kinase inactive); Homo sapiens [Yalcin 2009]
- R78H (increase in Km of MgATP2-); Rattus norvegicus [Mizuguchi 1997]
- R78L (increase in Km of MgATP2-); Rattus norvegicus [Mizuguchi 1997]
- R79H (increase in Km of MgATP2-); Rattus norvegicus [Mizuguchi 1997]
- R79L (increase in Km of MgATP2-); Rattus norvegicus [Mizuguchi 1997]
- S302R (site-directed mutagenesis, altered kinetics compared to wild-type enzyme, overview); Homo sapiens [Manes 2005]
- S32A/H258A (mutant unable to be phosphorylated); Rattus norvegicus [Langer 2012]
- S32A/H258A (site-directed mutagenesis, increased activity and incresaed expression level in recombinant HEK-293 cells compared to the wild-type enzyme); Rattus norvegicus [Payne 2005]
- S460D (site-directed mutagenesis, altered kinetics compared to wild-type enzyme, overview); Homo sapiens [Manes 2005]
- S460D/T470D (site-directed mutagenesis, altered kinetics compared to wild-type enzyme, overview); Homo sapiens [Manes 2005]

References:
[Francois 1988] Francois, J.; Van Schaftingen, E.; Hers, H.G. Characterization of phosphofructokinase 2 and of enzymes involved in the degradation of fructose 2,6-bisphosphate in yeast (1988), Eur. J. Biochem., 171, 599-608.
[Loiseau 1987] Loiseau, A.M.; Rider, M.H.; Hue, L. Purification and properties of 6-phosphofructo-2-kinase and fructose-2,6-bisphosphatase from rat hepatoma cells (1987), Biochem. Soc. Trans., 15, 384-385.
[El-Maghrabi 1986] El-Maghrabi, M.R.; Correia, J.J.; Heil, P.J.; Pate, T.M.; Cobb, C.E.; Pilkis, S.J. Tissue distribution, immunoreactivity, and physical properties of 6-phosphofructo-2-kinase/fructose-2,6-bisphosphatase (1986), Proc. Natl. Acad. Sci. USA, 83, 5005-5009.
[Van Schaftingen 1986] Van Schaftingen, E.; Hers, H.G. Purification and properties of phosphofructokinase 2/fructose 2,6-bisphosphatase from chicken liver and from pigeon muscle (1986), Eur. J. Biochem., 159, 359-365.
[Sakurai 1996] Sakurai, T.; Johnson, J.H.; Uyeda, K. Islet fructose 6-phosphate, 2-kinase: fructose 2,6-bisphosphatase: isozymic form, expression, and characterization (1996), Biochem. Biophys. Res. Commun., 218, 159-163.
[Sakata 1991] Sakata, J.; Uyeda, K. Characterization of two isozymic forms of heart fructose 6-phosphate, 2-kinase:fructose 2,6-bisphosphatase (1991), Biochem. Biophys. Res. Commun., 180, 470-474.
[Sakakibara 1997a] Sakakibara, R.; Uemura, M.; Hirata, T.; Okamura, N.; Kato, M. Human placental fructose-6-phosphate,2-kinase/fructose-2,6-bisphosphatase: its isozymic form, expression and characterization (1997), Biosci. Biotechnol. Biochem., 61, 1949-1952.
[Sakakibara 1997b] Sakakibara, R.; Kato, M.; Okamura, N.; Nakagawa, T.; Komada, Y.; Tominaga, N.; Shimojo, M.; Fukasawa, M. Characterization of a human placental fructose-6-phosphate,2-kinase fructose-2,6-bisphosphatase (1997), J. Biochem., 122, 122-128.
[Pyko 1993] Pyko, M.; Rider, M.H.; Hue, L.; Wegener, G. 6-Phosphofructo-2-kinase/fructose-2,6-bisphosphatase from frog skeletal muscle: purification, kinetics and immunological properties (1993), J. Comp. Physiol. B, 163, 89-98.
[Van Schaftingen 1981a] Van Schaftingen, E.; Hers, H.G. Phosphofructokinase 2: the enzyme that forms fructose 2,6-bisphosphate from fructose 6-phosphate and ATP (1981), Biochem. Biophys. Res. Commun., 101, 1078-1084.
[El-Maghrabi 1982] El-Maghrabi, M.R.; Fox, E.; Pilkis, J.; Pilkis, S.J. Cyclic AMP-dependent phosphorylation of rat liver 6-phosphofructo 2-kinase, fructose 2,6-bisphosphatase (1982), Biochem. Biophys. Res. Commun., 106, 794-802.
[Sakakibara 1984] Sakakibara, R.; Kitajima, S.; Uyeda, K. Differences in kinetic properties of phospho and dephospho forms of fructose-6-phosphate, 2-kinase and fructose 2,6-bisphosphatase (1984), J. Biol. Chem., 259, 41-46.
[Laloux 1985] Laloux, M.; Van Schaftingen, E.; Francois, J.; Hers, H.G. Phosphate dependency of phosphofructokinase 2 (1985), Eur. J. Biochem., 148, 155-159.
[Lively 1988] Lively, M.O.; El-Maghrabi, M.R.; Pilkis, J.; D'Angelo, G.; Colosia, A.D.; Ciavola, J.A.; Fraser, B.A.; Pilkis, S.J. Complete amino acid sequence of rat liver 6-phosphofructo-2-kinase/fructose-2,6-bisphosphatase (1988), J. Biol. Chem., 263, 839-849.
[Martín-Sanz 1992] Martín-Sanz, P.; Cascales, M.; Boscá, L. Characterization of 6-phosphofructo-2-kinase from foetal-rat liver (1992), Biochem. J., 281, 457-463.
[Van Schaftingen 1981b] Van Schaftingen, E.; Davies, D.R.; Hers, H.G. Inactivation of phosphofructokinase 2 by cyclic AMP - dependent protein kinase (1981), Biochem. Biophys. Res. Commun., 103, 362-368.
[Kitamura 1989] Kitamura, K.; Uyeda, K.; Kangawa, K.; Matsuo, H. Purification and characterization of rat skeletal muscle fructose-6-phosphate,2-kinase:fructose-2,6-bisphosphatase (1989), J. Biol. Chem., 264, 9799-9806.
[Rider 1985] Rider, M.H.; Foret, D.; Hue, L. Comparison of purified bovine heart and rat liver 6-phosphofructo-2-kinase. Evidence for distinct isoenzymes (1985), Biochem. J., 231, 193-196.
[Sakata 1990] Sakata, J.; Uyeda, K. Bovine heart fructose-6-phosphate 2-kinase/fructose-2,6-bisphosphatase: complete amino acid sequence and localization of phosphorylation sites (1990), Proc. Natl. Acad. Sci. USA, 87, 4951-4955.
[Rider 1992] Rider, M.H.; Vandamme, J.; Lebeau, E.; Vertommen, D.; Vidal, H.; Rousseau, G.G.; Vanderkerkhove, J.; Hue, L. The two forms of bovine heart 6-phosphofructo-2-kinase/fructose-2,6-bisphosphatase result from alternative splicing (1992), Biochem. J., 285, 405-411.
[Kitamura 1988] Kitamura, K.; Uyeda, K. Purification and characterization of myocardial fructose-6-phosphate,2-kinase and fructose-2,6-bisphosphatase [published erratum appears in J Biol Chem 1989 Jan 25;264(3):1901] (1988), J. Biol. Chem., 263, 9027-9033.
[Ventura 1992] Ventura, F.; Rosa, J.L.; Ambrosio, S.; Pilkis, S.J.; Bartrons, R. Bovine brain 6-phosphofructo-2-kinase/fructose-2,6-bisphosphatase. Evidence for a neural-specific isozyme (1992), J. Biol. Chem., 267, 17939-17943.
[Lange 1993] Lange, A.J.; Li, L.; Vargas, A.M.; Pilkis, S.J. Expression of human liver 6-phosphofructo-2-kinase/fructose-2,6-bisphosphatase in Escherichia coli. Role of N-2 proline in degradation of the protein (1993), J. Biol. Chem., 268, 8078-8084.
[Rider 1987a] Rider, M.H. Regulation of fructose-2,6-bisphosphate synthesis and breakdown in heart and skeletal muscle (1987), Biochem. Soc. Trans., 15, 988-991.
[García de Frutos 1994] García de Frutos, P.; Baanante, I.V. 6-Phosphofructo 2-kinase/fructose 2,6-bisphosphatase in liver of the teleost Sparus aurata (1994), Arch. Biochem. Biophys., 308, 461-468.
[Vásquez-Illanes 1991] Vásquez-Illanes, M.D.; Ramos-Martinez, J.I. Phosphorylation-activated 6-phosphofructo-2-kinase from mantle tissue of marine mussels (1991), FEBS Lett., 295, 176-178.
[Larondelle 1986] Larondelle, Y.; Mertens, E.; Van Schaftingen, E.; Hers, H.G. Purification and properties of spinach leaf phosphofructokinase 2/fructose 2,6-bisphosphatase [published erratum appears in Eur J Biochem 1987 Feb 2;162(3):699] (1986), Eur. J. Biochem., 161, 351-357.
[Harmsen 1992] Harmsen, H.J.M.; Kubicek-Pranz, E.M.; Röhr, M.; Visser, J.; Kubicek, C.P. Regulation of 6-phosphofructo-2-kinase from the citric-acid-accumulating fungus Aspergillus niger (1992), Appl. Microbiol. Biotechnol., 37, 784-788.
[Aragón 1987] Aragón, J.J.; Gómez, M.E.; Gancedo, C. Identification of two forms of 6-phosphofructo-2-kinase in yeast (1987), FEBS Lett., 226, 121-124.
[Rider 1987b] Rider, M.H.; Hue, L. Bifunctionality of muscle and heart 6-phosphofructo-2-kinase: skeletal muscle 6-phosphofructo-2-kinase catalyses fructose 2,6-bisphosphate hydrolysis whereas heart 6-phophofructo-2-kinase contains little fructose-2,6-bisphphophatase (1987), Biochem. Soc. Trans., 15, 379-380.
[Kurland 2000] Kurland, I.J.; Chapman, B.; El-Maghrabi, M.R. N- and C-termini modulate the effects of pH and phosphorylation on hepatic 6-phosphofructo-2-kinase/fructose-2,6-bisphosphatase (2000), Biochem. J., 347, 459-467.
[Hasemann 1996] Hasemann, C.A.; Istvan, E.S.; Uyeda, K.; Deisenhofer, J. The crystal structure of the bifunctional enzyme 6-phosphofructo-2-kinase/fructose-2,6-bisphosphatase reveals distinct domain homologies (1996), Structure, 4, 1017-1029.
[Watanabe 1996] Watanabe, F.; Jameson, D.M.; Uyeda, K. Enzymic and fluorescence studies of four single-tryptophan mutants of rat testis fructose 6-phosphate, 2-kinase:fructose 2,6-bisphosphatase (1996), Protein Sci., 5, 904-913.
[Mizuguchi 1997] Mizuguchi, H.; Cook, P.F.; Hasemann, C.A.; Uyeda, K. Chemical mechanism of the fructose-6-phosphate,2-kinase reaction from the pH dependence of kinetic parameters of site-directed mutants of active site basic residues (1997), Biochemistry, 36, 8775-8784.
[Tominaga 1997] Tominaga, N.; Tsujikawa, T.; Minami, Y.; Wu, R.F.; Watanabe, F.; Sakakibara, R.; Uyeda, K. Effect of replacement of the amino and the carboxyl termini of rat testis fructose 6-phosphate, 2-kinase:fructose 2,6-bisphosphatase with those of the liver and heart isozymes (1997), Arch. Biochem. Biophys., 347, 275-281.
[Yuen 1999] Yuen, M.H.; Wang, X.L.; Mizuguchi, H.; Uyeda, K.; Hasemann, C.A. A switch in the kinase domain of rat testis 6-phosphofructo-2-kinase/fructose-2,6-bisphosphatase (1999), Biochemistry, 38, 12333-12342.
[Lee 2003] Lee, Y.H.; Li, Y.; Uyeda, K.; Hasemann, C.A. Tissue-specific structure/function differentiation of the liver isoform of 6-phosphofructo-2-kinase/fructose-2,6-bisphosphatase (2003), J. Biol. Chem., 278, 523-530.
[Sakakibara 1999] Sakakibara, R.; Okudaira, T.; Fujiwara, K.; Kato, M.; Hirata, T.; Yamanaka, S.; Naito, M.; Fukasawa, M. Tissue distribution of placenta-type 6-phosphofructo-2-kinase/fructose-2,6-bisphosphatase (1999), Biochem. Biophys. Res. Commun., 257, 177-181.
[Harada 1997] Harada, Y.; Tominaga, N.; Watanabe, M.; Shimokawa, R.; Ishiguro, M.; Sakakibara, R. Inhibition of fructose-6-phosphate,2-kinase by N-bromoacetylethanolamine phosphate in vitro and in vivo (1997), J. Biochem., 121, 724-730.
[Villadsen 2001] Villadsen, D.; Nielsen, T.H. N-terminal truncation affects the kinetics and structure of fructose-6-phosphate 2-kinase/fructose-2,6-bisphosphatase from Arabidopsis thaliana (2001), Biochem. J., 359, 591-597.
[Zhu 2001] Zhu, Z.; Ling, S.; Yang, Q.H.; Li, L. Involvement of the chicken liver 6-phosphofructo-2-kinase/fructose-2,6-bisphosphatase sequence His444-Arg-Glu-Arg in modulation of the bisphosphatase activity by its kinase domain (2001), Biochem. J., 357, 513-520.
[Garcia de Frutos 1995] Garcia de Frutos, P.; Baanante, I.V. The muscle isoform of 6-phosphofructo 2-kinase/fructose 2,6-bisphosphatase of the teleost Sparus aurata: relationship with the liver isoform (1995), Arch. Biochem. Biophys., 321, 297-302.
[Bruni 1999] Bruni, P.; Vandoolaeghe, P.; Rousseau, G.G.; Hue, L.; Rider, M.H. Expression and regulation of 6-phosphofructo-2-kinase/fructose-2,6-bisphosphatase isozymes in white adipose tissue (1999), Eur. J. Biochem., 259, 756-761.
[Goldstein 2002] Goldstein, B.N.; Maevsky, A.A. Critical switch of the metabolic fluxes by phosphofructo-2-kinase:fructose-2,6-bisphosphatase. A kinetic model (2002), FEBS Lett., 532, 295-299.
[Chesney 1999] Chesney, J.; Mitchell, R.; Benigni, F.; Bacher, M.; Spiegel, L.; Al-Abed, Y.; Han, J.H.; Metz, C.; Bucala, R. An inducible gene product for 6-phosphofructo-2-kinase with an AU-rich instability element: role in tumor cell glycolysis and the Warburg effect (1999), Proc. Natl. Acad. Sci. USA, 96, 3047-3052.
[Guixe 2000] Guixe, V. Chemical modification of SH groups of E. coli phosphofructokinase-2 induces subunit dissociation: monomers are inactive but preserve ligand binding properties (2000), Arch. Biochem. Biophys., 376, 313-319.
[Manes 2005] Manes, N.P.; El-Maghrabi, M.R. The kinase activity of human brain 6-phosphofructo-2-kinase/fructose-2,6-bisphosphatase is regulated via inhibition by phosphoenolpyruvate (2005), Arch. Biochem. Biophys., 438, 125-136.
[Payne 2005] Payne, V.A.; Arden, C.; Wu, C.; Lange, A.J.; Agius, L. Dual role of phosphofructokinase-2/fructose bisphosphatase-2 in regulating the compartmentation and expression of glucokinase in hepatocytes (2005), Diabetes, 54, 1949-1957.
[Caniuguir 2005] Caniuguir, A.; Cabrera, R.; Baez, M.; Vasquez, C.C.; Babul, J.; Guixe, V. Role of Cys-295 on subunit interactions and allosteric regulation of phosphofructokinase-2 from Escherichia coli (2005), FEBS Lett., 579, 2313-2318.
[Parducci 2006] Parducci, R.E.; Cabrera, R.; Baez, M.; Guixe, V. Evidence for a catalytic Mg2+ ion and effect of phosphate on the activity of Escherichia coli phosphofructokinase-2: regulatory properties of a ribokinase (2006), Biochemistry, 45, 9291-9299.
[Mouton 2007] Mouton, V.; Vertommen, D.; Bertrand, L.; Hue, L.; Rider, M.H. Evaluation of the role of protein kinase Czeta in insulin-induced heat 6-phosphofructo-2-kinase activation (2007), Cell. Signal., 19, 52-61.
[Kim 2007] Kim, S.G.; Cavalier, M.; El-Magrabi, M.R.; Lee, Y.M. A direct substratesubstrate interaction found in the kinase domain of the bifunctional enzyme, 6-phosphofructo-2-kinase/fructose-2,6-bisphosphatase (2007), J. Biol. Chem., 370, 14-26.
[Kessler 2008] Kessler, R.; Bleichert, F.; Warnke, J.P.; Eschrich, K. 6-Phosphofructo-2-kinase/fructose-2,6-bisphosphatase (PFKFB3) is up-regulated in high-grade astrocytomas (2008), J. Neurooncol., 86, 257-264.
[Park 2007] Park, S.; Cho, M.; Bhoo, S.H.; Jeon, J.; Kwon, Y.; Hahn, T. Altered sucrose synthesis in rice plants with reduced activity of fructose-6-phosphate 2-kinase/fructose-2,6-bisphosphatase (2007), J. Plant Biol., 50, 38-43.
[Mukhtar 2008] Mukhtar, M.H.; Payne, V.A.; Arden, C.; Harbottle, A.; Khan, S.; Lange, A.J.; Agius, L. Inhibition of glucokinase translocation by AMP-activated protein kinase is associated with phosphorylation of both GKRP and 6-phosphofructo-2-kinase/fructose-2,6-bisphosphatase (2008), Am. J. Physiol. Regul. Integr. Comp. Physiol., 294, R766-R774.
[Baez 2008] Baez, M.; Merino, F.; Astorga, G.; Babul, J. Uncoupling the MgATP-induced inhibition and aggregation of Escherichia coli phosphofructokinase-2 by C-terminal mutations (2008), FEBS Lett., 582, 1907-1912.
[Mykhalchenko 2008] Mykhalchenko, V.G.; Minchenko, D.O.; Tsuchihara, K.; Moenner, M.; Komisarenko, S.V.; Bikfalvi, A.; Esumi, H.; Minchenko, O.H. Expression of mouse 6-phosphofructo-2-kinase/fructose-2,6-bisphosphatase-3 mRNA alternative splice variants in hypoxia (2008), Ukr. Biokhim. Zh., 80, 19-25.
[Gomez 2009] Gomez, M.; Navarro-Sabate, A.; Manzano, A.; Duran, J.; Obach, M.; Bartrons, R. Switches in 6-phosphofructo-2-kinase isoenzyme expression during rat sperm maturation (2009), Biochem. Biophys. Res. Commun., 387, 330-335.
[Yalcin 2009] Yalcin, A.; Clem, B.F.; Simmons, A.; Lane, A.; Nelson, K.; Clem, A.L.; Brock, E.; Siow, D.; Wattenberg, B.; Telang, S.; Chesney, J. Nuclear targeting of 6-phosphofructo-2-kinase (PFKFB3) increases proliferation via cyclin-dependent kinases (2009), J. Biol. Chem., 284, 24223-24232.
[Langer 2010] Langer, S.; Kaminski, M.T.; Lenzen, S.; Baltrusch, S. Endogenous activation of glucokinase by 6-phosphofructo-2-kinase/fructose-2,6-bisphosphatase is glucose dependent (2010), Mol. Endocrinol., 24, 1988-1997.
[Langer 2012] Langer, S.; Okar, D.A.; Schultz, J.; Lenzen, S.; Baltrusch, S. Dimer interface rearrangement of the 6-phosphofructo-2-kinase/fructose 2,6-bisphosphatase rat liver isoenzyme by cAMP-dependent Ser-32 phosphorylation (2012), FEBS Lett., 586, 1419-1425.
[Li 2012] Li, H.; Guo, X.; Xu, H.; Woo, S.; Halim, V.; Morgan, C.; Wu, C. A role for inducible 6-phosphofructo-2-kinase in the control of neuronal glycolysis (2012), J. Nutr. Biochem., 24, :1153-1158.
[Novellasdemunt 2013] Novellasdemunt, L.; Tato, I.; Navarro-Sabate, A.; Ruiz-Meana, M.; Mendez-Lucas, A.; Perales, J.C.; Garcia-Dorado, D.; Ventura, F.; Bartrons, R.; Rosa, J.L. Akt-dependent activation of the heart 6-phosphofructo-2-kinase/fructose-2,6-bisphosphatase (PFKFB2) isoenzyme by amino acids (2013), J. Biol. Chem., 288, 10640-10651.
[Chesney 2014] Chesney, J.; Clark, J.; Klarer, A.C.; Imbert-Fernandez, Y.; Lane, A.N.; Telang, S. Fructose-2,6-bisphosphate synthesis by 6-phosphofructo-2-kinase/fructose-2,6-bisphosphatase 4 (PFKFB4) is required for the glycolytic response to hypoxia and tumor growth (2014), Oncotarget, 5, 6670-6686.
[Cullen 2014] Cullen, K.S.; Al-Oanzi, Z.H.; OHarte, F.P.; Agius, L.; Arden, C. Glucagon induces translocation of glucokinase from the cytoplasm to the nucleus of hepatocytes by transfer between 6-phosphofructo 2-kinase/fructose 2,6-bisphosphatase-2 and the glucokinase regulatory protein (2014), Biochim. Biophys. Acta, 1843, 1123-1134.
[Ros 2013] Ros, S.; Schulze, A. Balancing glycolytic flux: the role of 6-phosphofructo-2-kinase/fructose 2,6-bisphosphatases in cancer metabolism (2013), Cancer Metab., 1, 8.
[Yalcin 2014] Yalcin, A.; Clem, B.F.; Imbert-Fernandez, Y.; Ozcan, S.C.; Peker, S.; ONeal, J.; Klarer, A.C.; Clem, A.L.; Telang, S.; Chesney, J. 6-Phosphofructo-2-kinase (PFKFB3) promotes cell cycle progression and suppresses apoptosis via Cdk1-mediated phosphorylation of p27 (2014), Cell Death Dis., 5, e1337.
[Li 2013] Li, H.; Guo, X.; Xu, H.; Woo, S.; Halim, V.; Morgan, C.; Wu, C. A role for inducible 6-phosphofructo-2-kinase in the control of neuronal glycolysis (2013), J. Nutr. Biochem., 24, 1153-1158.
[Clem 2013] Clem, B.F.; ONeal, J.; Tapolsky, G.; Clem, A.L.; Imbert-Fernandez, Y.; Kerr, D.A.; Klarer, A.C.; Redman, R.; Miller, D.M.; Trent, J.O.; Telang, S.; Chesney, J. Targeting 6-phosphofructo-2-kinase (PFKFB3) as a therapeutic strategy against cancer (2013), Mol. Cancer Ther., 12, 1461-1470.
[Strohecker 2015] Strohecker, A.M.; Joshi, S.; Possemato, R.; Abraham, R.T.; Sabatini, D.M.; White, E. Identification of 6-phosphofructo-2-kinase/fructose-2,6-bisphosphatase as a novel autophagy regulator by high content shRNA screening (2015), Oncogene, 34, 5662-5676.
[Minchenko 2013] Minchenko, D.; Lypova, N.; Harmash, Y.; Kulinich, A.; Marunych, R.; Karbovskyi, L.; Minchenko, O. Expression of genes encoded 6-phosphofructo-2-kinase/fructose-2,6-bisphosphatase and 6-phosphofructo-1-kinase in U87 glioma cells with ERN1 loss of function: hypoxic regulation (2013), Res. J. Pharm. Biol. Chem. Sci., 4, 28-42.
[Lea 2016] Lea, M.A.; Guzman, Y.; Desbordes, C. Inhibition of growth by combined treatment with inhibitors of lactate dehydrogenase and either phenformin or inhibitors of 6-phosphofructo-2-kinase/fructose-2,6-bisphosphatase 3 (2016), Anticancer Res., 36, 1479-1488 .
[Yalcin 2017] Yalcin, A.; Solakoglu, T.H.; Ozcan, S.C.; Guzel, S.; Peker, S.; Celikler, S.; Balaban, B.D.; Sevinc, E.; Gurpinar, Y.; Chesney, J.A. 6-phosphofructo-2-kinase/fructose 2,6-bisphosphatase-3 is required for transforming growth factor beta1-enhanced invasion of Panc1 cells invitro (2017), Biochem. Biophys. Res. Commun., 484, 687-693 .
[Du 2015] Du, J.Y.; Wang, L.F.; Wang, Q.; Yu, L.D. miR-26b inhibits proliferation, migration, invasion and apoptosis induction via the downregulation of 6-phosphofructo-2-kinase/fructose-2,6-bisphosphatase-3 driven glycolysis in osteosarcoma cells (2015), Oncol. Rep., 33, 1890-1898 .
[Yan 2017] Yan, S.; Wei, X.; Xu, S.; Sun, H.; Wang, W.; Liu, L.; Jiang, X.; Zhang, Y.; Che, Y. 6-Phosphofructo-2-kinase/fructose-2,6-bisphosphatase isoform 3 spatially mediates autophagy through the AMPK signaling pathway (2017), Oncotarget, 8, 80909-80922 .
[Yang 2019] Yang, H.; Shu, Z.; Jiang, Y.; Mao, W.; Pang, L.; Redwood, A.; Jeter-Jones, S.L.; Jennings, N.B.; Ornelas, A.; Zhou, J.; Rodriguez-Aguayo, C.; Bartholomeusz, G.; Iles, L.R.; Zacharias, N.M.; Millward, S.W.; Lopez-Berestein, G.; Le, X.F.; Ahmed, A.A.; Piwnica-Worms, H.; Sood, A.K.; Bast, R.C.; Lu, Z. 6-Phosphofructo-2-kinase/fructose-2,6-biphosphatase-2 regulates TP53-dependent paclitaxel sensitivity in ovarian and breast cancers (2019), Clin. Cancer Res., 25, 5702-5716 .
[Lypova 2019] Lypova, N.; Telang, S.; Chesney, J.; Imbert-Fernandez, Y. Increased 6-phosphofructo-2-kinase/fructose-2,6-bisphosphatase-3 activity in response to EGFR signaling contributes to non-small cell lung cancer cell survival (2019), J. Biol. Chem., 294, 10530-10543 .
[Yi 2019] Yi, M.; Ban, Y.; Tan, Y.; Xiong, W.; Li, G.; Xiang, B. 6-Phosphofructo-2-kinase/fructose-2,6-biphosphatase 3 and 4 A pair of valves for fine-tuning of glucose metabolism in human cancer (2019), Mol. Metab., 20, 1-13 .